GRIK5
Organism: Homo sapiens
Protein name: Glutamate receptor ionotropic, kainate 5

Ligands in cell-cell communication lists:
1. L-Glutamic acid: listed by MEBOCOST, MetaLinksDB; metabolite receptor; metabolite activation; score 842
2. Glu (made or released through GLS+SLC17A6+SLC17A7+SLC17A8): listed by NeuronChatDB; Neurotransmitter
3. L-Aspartic acid: listed by MetaLinksDB; metabolite activation; score 800
4. LRSAM1 (E3 ubiquitin-protein ligase LRSAM1): listed by Qiao 2014